Possible Homo sapiens genes, matched automatically to the figure's text: EPHA4, CACNG3, SPRY2, ST8SIA4, NCAM2, COMP, NOTCH4, PLCG2, CD40, NUP210, DVL2, XPOT, RPS6KA2, SLC2A4, CEBPG, EOMES, TRIO, HRH2, MC2R

Caption: Interaction network derived from the pathway analysis according to results of the genome-wide association study [GWAS] meta-analysis.
Paper: A Genome-wide Association Study Identifying RAP1A as a Novel Susceptibility Gene for Crohn’s Disease in Japanese Individuals. Yoichi Kakuta, et al. J Crohns Colitis. 2019 Apr;13(5):648-658. PMC7458277, F5
Pathway figure: Interaction network derived from the pathway analysis according to results of the genome-wide association study [GWAS] meta-analysis
